Relations of Homo sapiens HHIP in Comparative Toxicogenomics Database, through Pathway Commons
This database curates links between chemicals and genes. Its gene-to-gene pairs are inferred by rule, often only because both genes are linked to the same chemical, so the cited papers may not show a direct effect.

HHIP controls expression of GLI1 [PMID 18559595]; PTCH1 [PMID 18559595].
HHIP has its expression controlled by NOG [PMID 27188386]; TGFB1 [PMID 30165855].
HHIP is affected by 17alpha-ethynylestradiol [PMID 18936297, 20170705, 23129252]; 17beta-estradiol [PMID 30165855]; 2,2',5,5'-tetrachlorobiphenyl [PMID 36804509]; 2-palmitoylglycerol [PMID 37199045]; 4,4'-sulfonyldiphenol [PMID 30951980, 33476716]; 5-aza-2'-deoxycytidine [PMID 18559595]; Aflatoxin B2 alpha [PMID 30157460]; N(alpha)-methyl-L-tryptophan [PMID 31054353]; Resveratrol [PMID 20878097, 25888808]; S-(1,2-dichlorovinyl)-L-cysteine [PMID 35811015]; Selenium [PMID 18997278]; aflatoxin B1 [PMID 27153756]; all-trans-retinoic acid [PMID 33167477]; benzo[a]pyrene [PMID 27901495, 30157460]; bisphenol A [PMID 20170705, 23557687, 29275510, 30816183, 34947998]; calcitriol [PMID 16002434]; carbamazepine [PMID 25979313]; chromium atom [PMID 21437242]; cobalt dichloride [PMID 19320972]; deguelin [PMID 33512557]; dorsomorphin [PMID 27188386]; doxorubicin [PMID 29803840, 30031762]; fonofos [PMID 22847954]; lipopolysaccharide [PMID 35811015]; methylisothiazolinone [PMID 31629900].
HHIP is affected by methylselenol [PMID 19625696]; mono(2-ethylhexyl) phthalate [PMID 36695872]; panobinostat [PMID 27188386]; parathion [PMID 22847954]; phenylmercury acetate [PMID 27188386]; potassium chromate [PMID 22714537]; sodium arsenite [PMID 23876855, 29361514]; terbufos [PMID 22847954]; thifluzamide [PMID 33512557]; trichostatin A [PMID 24935251, 26272509, 27188386]; valproic acid [PMID 23179753, 24383497, 26272509, 27188386, 28001369]; vorinostat [PMID 19421011].